Agomelatine Predicted Metabolism Pathway (SMP0174694, PW176372)

Organism: Homo sapiens
Category: Metabolic

Summary
Metabolites of Agomelatine are predicted with biotransformer.

Proteins
Cytochrome P450 3A4 (CYP3A4, P08684)

Compounds and other labels in the diagram
Agomelatine; Liver

References
PMID 35536252, PMID 11181494, PMID 3460094, PMID 3267210